Reaction: C60 Medium chain length aliphatic Polyhydroxyalkanoate + H2O = Pre existent Polyhydroxyalkanoate granule + 3 hydroxyhexanoic acid
Not balanced or not checked.

The same reaction in each source database:
- BiGG: H+ + Pre existent Polyhydroxyalkanoate granule + 3 hydroxyhexanoic acid = H2O H2O + C60 Medium chain length aliphatic Polyhydroxyalkanoate

Names: Poly 3 hydroxyalkanoate depolymerase C60

Source identifiers: BiGG PHADPC60
MetaNetX MNXR160593
